# conserved hypothetical protein (PA3481); also called mrp

Organism: Pseudomonas aeruginosa PAO1
Location: Cytoplasmic Membrane
Specific function: ATP binding